1-Guanidino-1-deoxy-scyllo-inositol <=> 1D-1-Guanidino-1-deoxy-3-dehydro-scyllo-inositol
KEGG reaction R08843

Equation
1-Guanidino-1-deoxy-scyllo-inositol <=> 1D-1-Guanidino-1-deoxy-3-dehydro-scyllo-inositol

Compounds
1-Guanidino-1-deoxy-scyllo-inositol (C04280, C7H15N3O5)
1D-1-Guanidino-1-deoxy-3-dehydro-scyllo-inositol (C04673, C7H13N3O5)

Substrate-product pairs
1-Guanidino-1-deoxy-scyllo-inositol / 1D-1-Guanidino-1-deoxy-3-dehydro-scyllo-inositol (RC00182)

Pathways
Streptomycin biosynthesis (map00521)
Biosynthesis of secondary metabolites (map01110)

Comment
dehydrogenase
incomplete reaction
